Text mining of the figure suggests these Homo sapiens genes: BAX, CDK4, CDK2

Caption: 细胞的“看门人”，p53作为细胞增殖的负性调节因子而发挥作用。P通过靶向作用于与cyclin D1/cdk4复合物结合的p21，p53可使细胞停滞于G1期。p53诱导凋亡的其中一种机制便是通过增加Bax的合成；随后Bax阻滞具有抗凋亡作用的Bcl-2（见）。p16/Rb通路介导G1/S期转化。Cyclin D1/cdk4复合物可磷酸化Rb。当Rb为磷酸化状态时，E2F被激活，可使细胞转化至S期。在S期，cyclinE和cdk2可调控Rb的磷酸化。As the gatekeeper of the cell, p53 acts as a negative regulator of cellular proliferation. By targeting p21, which binds to the Cyclin D1/cdk4 complex, p53 causes cell cycle arrest in G1. One mechanism by which p53 causes apoptosis is through the increased synthesis of Bax; Bax then blocks Bcl-2, which is anti-apoptotic (see also ). The p16/Rb pathway mediates G1/S phase transition. The Cyclin D1/cdk4 complex phosphorylates Rb. When Rb is phosphorylated, E2F is active, causing transition to S phase. During S phase, cyclin E and cdk2 control the phosphorylation of Rb.
Paper: 小细胞肺癌的的分子发病机制. Sandra P. D'ANGELO, et al. Zhongguo Fei Ai Za Zhi. 2010 Nov 20;13(11):C46-C57. PMC6134416, F1
Pathway figure: 小细胞肺癌的的分子发病机制
